Text mining of the figure suggests these Homo sapiens genes: BHMT, HLA-DRB1, MTHFR, CBS

Caption: Homocysteine metabolism. Homocysteine has three main metabolic fates: To be remethylated to methionine, to en-ter the cysteine biosynthetic pathway, and to be released into the extracellular medium. CBS, cystathionine -synthase; MS, methionine synthase; THF, tetrahydrofolate; MTHFR, 5, 10-methylenetetrahydrofolate reductase; BHMT, betaine-ho-mocysteine methyltransferase; DMG, dimethylglycine; MAT, methionine adenosyltransferase; SAM, S-adenosylmethionine; SAH, S-adenosylhomocysteine.
Paper: Hyperhomocysteinemia, endoplasmic reticulum stress, and alcoholic liver injury. Cheng Ji, et al. World J Gastroenterol. 2004 Jun 15;10(12):1699-1708. PMC4572253, Figure 1
Pathway figure: Homocysteine metabolism
